An example of a pathway in MetaCyc
The MetaCyc Database of metabolic pathways and enzymes and the BioCyc collection of Pathway/Genome Databases. Ron Caspi, et al. Nucleic Acids Res. 2008 Jan;36(Database issue):D623-D631. PMC2238876, F1

An example of a pathway in MetaCyc. Pathways can be displayed at varying levels of detail. This pathway display depicts an intermediate level of detail including enzymes, EC numbers, genes and chemical structures of the main compounds. Notice the green arrow at the bottom of the pathway, which provides a hyperlink to a related downstream pathway.
